MNXR108138: formylmethanofuran:5,6,7,8-tetrahydromethanopterin 5-formyltransferase

Reaction: 5,6,7,8-tetrahydromethanopterin (MNXM1103753) + 4 H(+) (MNXM1) + N-formylmethanofuran (MNXM726625) = 5-Formyl-5,6,7,8-tetrahydromethanopterin (MNXM162740) + methanofuran (MNXM162764)
Mass and charge balanced.
EC numbers: 2.3.1.101 (formylmethanofuran--tetrahydromethanopterin N-formyltransferase)

The same reaction in each source database:
- KEGG R03390 (formylmethanofuran:5,6,7,8-tetrahydromethanopterin 5-formyltransferase): Formylmethanofuran + 5,6,7,8-Tetrahydromethanopterin <=> Methanofuran + 5-Formyl-5,6,7,8-tetrahydromethanopterin
- Rhea 18061: N-formylmethanofuran + 5,6,7,8-tetrahydromethanopterin + H(+) = N(5)-formyl-5,6,7,8-tetrahydromethanopterin + methanofuran
- ModelSEED rxn02431 (Formylmethanofuran:5,6,7,8-tetrahydromethanopterin 5-formyltransferase; 5-formyltransferase; Formylmethanofuran:5,6,7,8-tetrahydromethanopterin; R03390): H+ + Formylmethanofuran + H4MPT = Methanofuran + 5-Formyl-H4MPT
